MNXR174109: UDP-glucose:1,2-diacyl-3-O-(alpha-D-glucopyranosyl)-sn-glycerol (1->2) glucosyltransferase

Reaction: UDP + H(+) + 12-DIACYL-3-O-ALPHA-D-GLUCOPYRANOSYL1 = UDP-alpha-D-glucose + 12-DIACYL-3-O-ALPHA-D-GLUCOPYRANOSYL-
Mass and charge balanced.
Compounds:
- UDP (MNXM1102128; chebi:58223), C9H11N2O12P2, charge -3, SMILES O=C1C=CN([C@@H]2O[C@H](COP(=O)([O-])OP(=O)([O-])[O-])[C@@H](O)[C@H]2O)C(=O)N1
- H(+) (MNXM1; mnx:PROTON), H, charge 1, SMILES [H+]
- 12-DIACYL-3-O-ALPHA-D-GLUCOPYRANOSYL1 (MNXM468344; seedM:cpd21799), C17H26O15*2, charge 0, SMILES [*]C(=O)OC[C@H](CO[C@H]1O[C@H](CO)[C@@H](O)[C@H](O)[C@H]1O[C@H]1O[C@H](CO)[C@@H](O)[C@H](O)[C@H]1O)OC([*])=O
- UDP-alpha-D-glucose (MNXM1364019; chebi:58885), C15H22N2O17P2, charge -2, SMILES O=C1C=CN([C@@H]2O[C@H](COP(=O)([O-])OP(=O)([O-])O[C@H]3O[C@H](CO)[C@@H](O)[C@H](O)[C@H]3O)[C@@H](O)[C@H]2O)C(=O)N1
- 12-DIACYL-3-O-ALPHA-D-GLUCOPYRANOSYL- (MNXM468343; seedM:cpd21798), C11H16O10*2, charge 0, SMILES [*]C(=O)OC[C@H](CO[C@H]1O[C@H](CO)[C@@H](O)[C@H](O)[C@H]1O)OC([*])=O
EC numbers: 2.4.1.208 (diglucosyl diacylglycerol synthase (1,2-linking))

The same reaction in each source database:
- ModelSEED rxn17561 (UDP-glucose:1,2-diacyl-3-O-(alpha-D-glucopyranosyl)-sn-glycerol (1->2) glucosyltransferase; 2.4.1.208-RXN.c; DGlcDAG synthase; MGlcDAG (1->2) glucosyltransferase; UDP-glucose:1,2-diacyl-3-O-(alpha-D-glucopyranosyl)-sn-glycerol 2-glucosyltransferase; diglucosyl diacylglycerol synthase; monoglucosyl diacylglycerol (1->2) glucosyltransferase): 12-DIACYL-3-O-ALPHA-D-GLUCOPYRANOSYL- + UDP-GLUCOSE = UDP + 12-DIACYL-3-O-ALPHA-D-GLUCOPYRANOSYL1
